Operon: stfZ
Organism: Escherichia coli K-12 MG1655
Source: RegulonDB 14.5
Location: 104948-105499, reverse strand
Promoter sequences: the transcription start is the capital letter

Genes in order:
1. stfZ (b4840): small antisense RNA StfZ

Transcription units:
- stfZ, from promoter stfZp3 (sigma24), start 0 from stfZ, sequence gcgatcctcatcagccgcattgcggccaacttctggattagcgccagcgcccagtcctttGgtgataccgctaccgatttg. Weak evidence, PMID 36338044.
- stfZ, from promoter stfZp2 (sigma70), start 78 from stfZ, sequence ttgaatcgtctgtccaaccgctgttttacgcagcgcttgtgcatcggtatttaccgcgaaGaattcaacaccttcaatgcg. Weak evidence, PMID 36338044.
- stfZ, from promoter stfZp1 (sigma70), start 186 from stfZ, sequence accgccgccgccgccgacgccgatgactttaatcaccgcgtcattggtaagttccattggTtcaaacatagtttctctccg. Weak evidence, PMID 36338044.
